polyamine transport protein (spuE, PA0301); also called potF3

Organism: Pseudomonas aeruginosa PAO1
Location: Extracellular
General function: polyamine transport
Specific function: spermidine binding

Gene Ontology
Component: extracellular space
Function: spermidine binding
Process: polyamine transport